CalE10, Cytochrome P450 (MITE MITE0000499; uniprot Q8KNC8, genpept AAM94800.1)

Organism: Micromonospora echinospora
Cluster: calicheamicin (MIBiG BGC0000033)
Cofactors: Heme, NADP, Fe
CalE10 as the key oxidase involved in calicheamicin hydroxylamino glycoside formation

Reaction 1: oxidation. NDP-aminosugar N-oxidation
  Cc1cn([C@H]2C[C@H](O)[C@@H](COP(=O)(O)OP(=O)(O)O[C@H]3O[C@H](C)[C@@H](N)[C@H](O)[C@H]3O)O2)c(=O)[nH]c1=O => Cc1cn([C@H]2C[C@H](O)[C@@H](COP(=O)(O)OP(=O)(O)O[C@H]3O[C@H](C)[C@@H](NO)[C@H](O)[C@H]3O)O2)c(=O)[nH]c1=O [intermediate]
  reaction SMARTS: [#8:1][#6@:24]1[#6:25][#6@:26]([#7:32]2:[#6:33]:[#6:34]([#6:35]):[#6:28](=[#8:27]):[#7:29]:[#6:31]:2=[#8:30])[#8:22][#6@@:23]1[#6:21][#8:20][#15:19](=[#8:18])([#8:17])[#8:16][#15:15](=[#8:14])([#8:13])[#8:12][#6@@:11]1[#6@@:10]([#6@:9]([#6@@:8]([#6@:7]([#8:6]1)[#6:5])[#7:4])[#8:3])[#8:2]>>[#8:1][#6@:24]1[#6:25][#6@:26]([#7:32]2:[#6:33]:[#6:34]([#6:35]):[#6:28](=[#8:27]):[#7:29]:[#6:31]:2=[#8:30])[#8:22][#6@@:23]1[#6:21][#8:20][#15:19](=[#8:18])([#8:17])[#8:16][#15:15](=[#8:14])([#8:13])[#8:12][#6@@:11]1[#6@@:10]([#6@:9]([#6@@:8]([#6@:7]([#8:6]1)[#6:5])[#7:4][#8])[#8:3])[#8:2]
  evidence: In vitro assay; doi:10.1021/ja807557a

References: doi:10.1021/ja807557a